Curated chemical-gene interactions, Comparative Toxicogenomics Database
Organism: Homo sapiens

Interactions in context:
- CYP2A6 protein results in increased hydroxylation of the compound (PMID 11409937)
- CYP2E1 protein affects the metabolism of the compound metabolite (PMID 11409937)
- Fomepizole inhibits the reaction [CYP2E1 protein affects the metabolism of the compound metabolite] (PMID 11409937)
- [MPO protein co-treated with Hydrogen Peroxide co-treated with 5,5-dimethyl-1-pyrroline-1-oxide] results in increased metabolism of the compound (PMID 20199096)
- [[MPO protein co-treated with Hydrogen Peroxide co-treated with 5,5-dimethyl-1-pyrroline-1-oxide] results in increased metabolism of the compound] which results in increased expression of MPO protein modified form (PMID 20199096)

Compound: 2,6-xylidine (MeSH C007766)
